Aluminum acetate Drug Metabolism (PW132250)

Organism: Homo sapiens
Category: Metabolic

Description:
Aluminum acetate is a drug that is not metabolized by the human body as determined by current research and biotransformer analysis. Aluminum acetate passes through the liver and is then excreted from the body mainly through the kidney.

Proteins:
Solute carrier organic anion transporter family member 1B1 (SLCO1B1, Q9Y6L6)

Compounds and other labels in the diagram:
Aluminum; Liver

References:
PMID 29126136